Caption: Schematic representation of the main metabolic pathways involved in MG production and elimination. A, B, MG is formed mainly by the fragmentation of the glycolytic intermediates glyceraldehyde-3P and DHAP (A), but also from the metabolism of lipids and proteins (B). PFK is the rate-limiting step of glycolysis and thus constitutes an important regulatory site, and one of its most potent allosteric activators is fructose-2,6-P2. Fructose-2,6-P2 levels are controlled by the Pfkfb, which is most abundantly expressed in astrocytes compared with neurons (). C, MG is detoxified principally via the glyoxalase system, which consists of the enzymes Glo-1 and Glo-2. The first step of MG detoxification requires its spontaneous reaction with GSH to form a hemithioacetal, which is used as a substrate by Glo-1 to form S-lactoylglutathione. Glo-2 then catalyzes the transformation of S-lactoylglutathione into d-lactate, recycling GSH in the process. D, The pentose phosphate pathway is linked to MG detoxification via the formation of NADPH, which is required for the recycling of GSH from its oxidized form (GSSG) via the action of glutathione reductase (GR).
Paper: Role of the Glyoxalase System in Astrocyte-Mediated Neuroprotection. Mireille Bélanger, et al. J Neurosci. 2011 Dec 14;31(50):18338-18352. PMC6623908, F1
Pathway figure: Schematic representation of the main metabolic pathways involved in MG production and elimination
